Rad52 (MGI:MGI:101949)
GO-CAM causal activity model. Organism: Mus musculus.

Annotated activities:
- Rad52 has DNA binding [sequence orthology: PMID 19506022]
- Rad52 has DNA strand exchange activity [sequence orthology: PMID 19506022]
- Rad52 acts causally upstream of or within DNA double-strand break processing involved in repair via single-strand annealing [sequence orthology: PMID 19506022]
- Rad52 acts causally upstream of or within double-strand break repair via homologous recombination [direct assay: PMID 12379650]
- Rad52 acts causally upstream of or within regulation of nucleotide-excision repair [sequence orthology: PMID 19506022]
- Rad52 acts causally upstream of or within DNA damage response [sequence orthology: PMID 19506022]
- Rad52 acts causally upstream of or within cellular response to oxidative stress [direct assay, sequence orthology: PMID 19506022]
Other statements:
- Rad52 (located in nucleus) [sequence orthology: PMID 19506022]
- Rad52 (part of protein-containing complex) [sequence orthology: PMID 19506022]